# vesicle-associated membrane protein 7
KEGG ortholog K08515
Symbol: VAMP7

Pathways
  SNARE interactions in vesicular transport (map04130)
  Lysosome (map04142)
  Phagosome (map04145)

Functional classification
  KEGG Orthology (KO) > Brite Hierarchies > Protein families: genetic information processing > Membrane trafficking
  KEGG Orthology (KO) > Brite Hierarchies > Protein families: signaling and cellular processes > Exosome
  Membrane trafficking > SNARE > VAMP, Ykt6, Sec22 (R) > VAMP
  Exosome > Exosomal proteins > Exosomal proteins of other body fluids (saliva and urine)

Genes in model organisms
  Homo sapiens (human): VAMP7
  Mus musculus (house mouse): Vamp9, Vamp7
  Drosophila melanogaster (fruit fly): Vamp7
  Arabidopsis thaliana (thale cress): VAMP721, VAMP726, VAMP712, VAMP725, VAMP723, SAR1, VAMP728, VAMP727, VAMP724, VAMP711, VAMP713, VAMP714
  Rattus norvegicus (rat): Vamp9, Vamp7
  Danio rerio (zebrafish): vamp7
  Oryza sativa japonica (Japanese rice): 4331049, 4331733, 4334472, 4340278, 4342638, 4342836, 4346309, 4348130, 4352920

References
  D'Esposito M et al. A synaptobrevin-like gene in the Xq28 pseudoautosomal region undergoes X inactivation. Nat Genet 13:227-9 (1996) PMID:8640232
  Uemura T et al. The longin domain regulates subcellular targeting of VAMP7 in Arabidopsis thaliana. FEBS Lett 579:2842-6 (2005) doi:10.1016/j.febslet.2005.04.022
